Regulating synaptic membrane exocytosis protein 2 (RIMS2, UniProt Q9UQ26)

Organism: Homo sapiens

Function
Rab effector involved in exocytosis. May act as scaffold protein

Regulation
Exchange protein directly activated by cAMP 2 activates (+) Regulating synaptic membrane exocytosis protein 2
Regulating synaptic membrane exocytosis protein 2 activates (+) Ras-related protein Rab-3A